Organism: Homo sapiens
EC: 2.7.11.18
General function: Involved in protein kinase activity
Specific function: Calcium/calmodulin-dependent enzyme implicated in smooth muscle contraction via phosphorylation of myosin light chains (MLC). Also regulates actin-myosin interaction through a non- kinase activty. Implicated in the regulation of endothelial as well as vascular permeability. In the nervous system it has been shown to control the growth initiation of astrocytic processes in culture and to participate in transmitter release at synapses formed between cultured sympathetic ganglion cells. Critical participant in signaling sequences that result in fibroblast apoptosis
Domains: Pkinase (PF00069), I-set (PF07679), fn3 (PF00041)

## Pathways
Acebutolol Action Pathway (SMP00296); Alprenolol Action Pathway (SMP00297); Amiodarone Action Pathway (SMP00665); Amlodipine Action Pathway (SMP00376); Arbutamine Action Pathway (SMP00664); Atenolol Action Pathway (SMP00298); Betaxolol Action Pathway (SMP00299); Bevantolol Action Pathway (SMP00668); Bisoprolol Action Pathway (SMP00300); Bopindolol Action Pathway (SMP00657); Bupranolol Action Pathway (SMP00670); Carteolol Action Pathway (SMP00658); Carvedilol Action Pathway (SMP00367); Diltiazem Action Pathway (SMP00359); Disopyramide Action Pathway (SMP00325); Dobutamine Action Pathway (SMP00662); Epinephrine Action Pathway (SMP00661); Esmolol Action Pathway (SMP00301); Felodipine Action Pathway (SMP00377); Flecainide Action Pathway (SMP00331); Fosphenytoin (Antiarrhythmic) Action Pathway (SMP00326); Ibutilide Action Pathway (SMP00332); Intracellular Signalling Through Prostacyclin Receptor and Prostacyclin (SMP00354); Isoprenaline Action Pathway (SMP00663); Isradipine Action Pathway (SMP00378); Labetalol Action Pathway (SMP00368); Levobunolol Action Pathway (SMP00666); Lidocaine (Antiarrhythmic) Action Pathway (SMP00328); Metipranolol Action Pathway (SMP00667); Metoprolol Action Pathway (SMP00302); Mexiletine Action Pathway (SMP00329); Muscle/Heart Contraction (SMP00588); Nadolol Action Pathway (SMP00303); Nebivolol Action Pathway (SMP00366); Nifedipine Action Pathway (SMP00379); Nimodipine Action Pathway (SMP00380); Nisoldipine Action Pathway (SMP00381); Nitrendipine Action Pathway (SMP00382); Oxprenolol Action Pathway (SMP00304); Penbutolol Action Pathway (SMP00305); Phenytoin (Antiarrhythmic) Action Pathway (SMP00327); Pindolol Action Pathway (SMP00306); Practolol Action Pathway (SMP00669); Procainamide (Antiarrhythmic) Action Pathway (SMP00324); Propranolol Action Pathway (SMP00307); Quinidine Action Pathway (SMP00323); Sotalol Action Pathway (SMP00660); Timolol Action Pathway (SMP00659); Tocainide Action Pathway (SMP00330); Verapamil Action Pathway (SMP00375)

## Associated metabolites
Calcium; Magnesium; Adenosine triphosphate; ADP

## Gene Ontology
Function: transferase activity, transferring phosphorus-containing groups; transferase activity; adenyl nucleotide binding; protein kinase activity; protein serine/threonine kinase activity; catalytic activity; binding; adenyl ribonucleotide binding; nucleoside binding; kinase activity; atp binding; purine nucleoside binding
Process: cellular metabolic process; metabolic process; phosphorylation; phosphate metabolic process; protein amino acid phosphorylation; phosphorus metabolic process

## References
PMID 18088087, PMID 19413330, PMID 16641997, PMID 18318008, PMID 17344846, PMID 8575746, PMID 9160829, PMID 10198165, PMID 11113114, PMID 15507455, PMID 15020676, PMID 10536370

Protein: Myosin light chain kinase, smooth muscle (gene MYLK, UniProt Q15746, HMDBP01417, locus 3q21); also called KRP, Kinase-related protein, MLCK, Telokin